Organism: Homo sapiens

Complexes listed under this subunit:
- [this subunit] x8 [PDB; PDB:6vr6, PDB:6vwf, PDB:6qao, PDB:6qak, PDB:6qap]

Subunit: ALDH9A1